MNXR152981: S-adenosylmethione

Reaction: S-adenosyl-L-homocysteine + menaquinone-6 = S-adenosyl-L-methionine + 2-Demethylmenaquinone 6
Not balanced or not checked.

The same reaction in each source database:
- ModelSEED rxn10845 (S-adenosylmethione; AMMQT6): S-Adenosyl-L-methionine + 2-Demethylmenaquinone6 = S-Adenosyl-homocysteine + H+ + Menaquinone6
